4H-1-Bbenzopyran-4-one, 5-hydroxy-6,7-dimethoxy-2-(4-methoxyphenyl)- (cpd34293) in ModelSEED biochemistry

formula C18H15O6, charge -1, mass 328.321; SMILES COc1ccc(-c2cc(=O)c3c([O-])c(OC)c(OC)cc3o2)cc1; InChIKey QCDYOIZVELGOLZ-UHFFFAOYSA-M

Synonyms: 5-hydroxy-4',6,7-trimethoxyflavone; 5-hydroxy-6,7,4'-trimethoxyflavone; 7-O-methylpectolinarigenin; flavone, 5-hydroxy-4',6,7-trimethoxy-; psathyrotin; salvigenin

MetaCyc CPD-15477

Formed in:
- S-Adenosyl-L-methionine + 5,6-dihydroxy-7-methoxy-2-(4-methoxyphenyl)-4H- <=> S-Adenosyl-homocysteine + H+ + 4H-1-Bbenzopyran-4-one, 5-hydroxy-6,7-dimethoxy-2-(4-methoxyphenyl)- (rxn41851)
- S-Adenosyl-L-methionine + Scrophulein <=> S-Adenosyl-homocysteine + H+ + 4H-1-Bbenzopyran-4-one, 5-hydroxy-6,7-dimethoxy-2-(4-methoxyphenyl)- (rxn43394)
- 2 S-Adenosyl-L-methionine + 5,6-dihydroxy-2-(4-hydroxyphenyl)-7-methoxy-4H-1-benzopyran-4-one <=> 2 S-Adenosyl-homocysteine + 2 H+ + 4H-1-Bbenzopyran-4-one, 5-hydroxy-6,7-dimethoxy-2-(4-methoxyphenyl)- (rxn47040)
Consumed in:
- 4H-1-Bbenzopyran-4-one, 5-hydroxy-6,7-dimethoxy-2-(4-methoxyphenyl)- => 4H-1-benzopyran-4-one, 5,8-dihydroxy-6,7-dimethoxy-2-(4-methoxyphenyl)- (rxn46055)